Operon: yvrP to yvrN operon
Species: Bacillus subtilis 168
Database: SubtiWiki

Genes in order:
1. yvrP (BSU_33280): unknown
2. yvrO (BSU_33270): ABC transporter (ATP-binding protein)
3. yvrN (BSU_33260): ABC transporter (membrane protein)

Repressed by: abrB
Activated by: comK
